Relations of Homo sapiens FAM241B in Comparative Toxicogenomics Database, through Pathway Commons

FAM241B is affected by Resveratrol [PMID 23557933]; aflatoxin B1 [PMID 27153756, 30157460]; aristolochic acid A [PMID 33212167]; benzo[a]pyrene [PMID 20106945, 21632981, 22316170, 26238291, 27901495]; bortezomib [PMID 20977926]; butanal [PMID 26079696]; cadmium atom [PMID 31738976]; copper(II) oxide [PMID 22077320]; copper(II) sulfate [PMID 19549813]; cyclosporin A [PMID 25562108]; daidzein [PMID 27424125]; daidzein 7-O-beta-D-glucoside [PMID 27424125]; genistein [PMID 27424125]; genistein 7-O-beta-D-glucoside [PMID 27424125]; glycitein [PMID 27424125]; glycitin [PMID 27424125]; hydralazine [PMID 17183730]; ivermectin [PMID 32959892]; menadione [PMID 20044591]; methylmercury chloride [PMID 28001369]; sunitinib [PMID 31533062]; temozolomide [PMID 31758290]; tris(2-butoxyethyl) phosphate [PMID 29024780]; tunicamycin [PMID 29453283]; urethane [PMID 28818685].
FAM241B is affected by valproic acid [PMID 17183730, 25979313, 29154799].